Text mining of the figure suggests these Homo sapiens genes: LBR, HSD17B7, EBP, SC5D, DHCR7, DHCR24

Caption: Postsqualene cholesterol synthetic pathway. This figure depicts the postsqualene cholesterol synthetic pathway. Lanosterol is the first sterol formed after cyclization of squalene. Lanosterol is converted to cholesterol in a series of enzymatic reactions. Two major synthetic pathways exist, primarily distinguished by the timing of the reduction of the Δ24-bond in the aliphatic side chain by sterol Δ24-reductase. If reduction of the Δ24-bond occurs early, cholesterol is synthesized via the Kandutsch-Russel pathway (right side of the figure). This pathway appears to be favored in most tissues. In the Bloch pathway (left side of the figure) reduction of the Δ24-bond occurs as the last enzymatic step that converts desmosterol to cholesterol. Significant levels of desmosterol are found in the developing brain. The enzyme names and the corresponding genes are in italics (small and large type, respectively). *The C-4 demethylation complex consists of three proteins (NSHDL, sterol C-4 methyloxidase, and 3β-ketosterol reductase). Syndromes associated with defects at specific steps are indicated in red, bold type, genes in green, and enzymes in blue. HEM dysplasia and Antley-Bixler syndrome are in parentheses to indicate that they are not simply due to disruption of the corresponding enzymatic reaction. 7DHC is a precursor for both cholesterol and Vitamin D. In skin tissue photolysis of 7DHC in the skin leads to the formation of previtamin D3.
Paper: Malformation syndromes caused by disorders of cholesterol synthesis. Forbes D. Porter, et al. J Lipid Res. 2011 Jan;52(1):6-34. PMC2999931, F2
Pathway figure: Postsqualene cholesterol synthetic pathway
